SynGO synapse annotation of Abhd17a
Organism: Rattus norvegicus
Type: Gene Ontology causal activity model
Rationale: Fig.8; "ABHD17 specifically mediates PSD-95 depalmitoylation in neurons. " - "When we simultaneously knocked-down ABHD17A, 17B, and 17C by the AAV-miRNA vector (Fig. 3E), ... Importantly, triple-knockdown of ABHD17 members apparently delayed PSD-95 depalmitoylation process (Fig. 8A, B) and significantly prolonged the half-life of palmitate on PSD-95 to 4.8 ± 1.3 h (Fig. 8D). When neurons were treated with 2-BP for 2 h, the intensity of synaptic PSD-95 clusters was significantly reduced (Fig. 8E,F), indicating rapid depalmitoylation of PSD-95 at local synapses. Consistent with biochemical data, this reduction of PSD-95 clusters was significantly suppressed in neurons in which ABHD17 members were knocked-down. " Fig.3: ABHD17A is also present in the PSD-95 fraction.. Experimental description: "Differential subcellular distribution of FLAG-tagged ABHD proteins and Lypla2. Note that some populations of ABHD17A localized at the postsynaptic membranes labeled by pan-Shank antibody (red) in 14 DIV rat hippocampal neurons." - "The cDNAs of rat ...ABHD17A (NM_001006983), ... ABHD17B (NM_146096), ABHD17C (NM_133722), ..."
Gene products: Abhd17a

Annotated activities:
1. activity of Abhd17a [RNAi, cell fractionation, cell-based assay, confocal microscopy, qualitative western immunoblotting: PMID 27307232]
   part of: regulation of postsynapse organization (occurs in glutamatergic synapse (part of hippocampal formation)) [PMID 27307232]